MNXR184019: CDP-abequose:alpha-D-Man-(1->4)-alpha-L-Rha-(1->3)-alpha-D-Gal-PP-Und alpha-1,3-abequosyltransferase

Reaction: CDP (MNXM1102191) = CDP-alpha-D-abequose (MNXM736336) + alpha-D-Man-(1->4)-alpha-L-Rha-(1->3)-alpha-D-Gal-di-trans,octa-cis-undecaprenyl diphosphate (MNXM738325)
Not balanced or not checked.
Compounds:
- CDP (MNXM1102191; chebi:58069), C9H12N3O11P2, charge -3, SMILES NC1=NC(=O)N([C@@H]2O[C@H](COP(=O)([O-])OP(=O)([O-])[O-])[C@@H](O)[C@H]2O)C=C1
- CDP-alpha-D-abequose (MNXM736336; chebi:70784), C15H23N3O14P2, charge -2, SMILES C[C@H]1O[C@H](OP(=O)([O-])OP(=O)([O-])OC[C@H]2O[C@@H](N3C=CC(N)=NC3=O)[C@H](O)[C@@H]2O)[C@H](O)C[C@H]1O
- alpha-D-Man-(1->4)-alpha-L-Rha-(1->3)-alpha-D-Gal-di-trans,octa-cis-undecaprenyl diphosphate (MNXM738325; chebi:157670), C73H120O21P2, charge -2, SMILES CC(C)=CCC/C(C)=C/CC/C(C)=C/CC/C(C)=C\CC/C(C)=C\CC/C(C)=C\CC/C(C)=C\CC/C(C)=C\CC/C(C)=C\CC/C(C)=C\CC/C(C)=C\COP(=O)([O-])OP(=O)([O-])O[C@H]1O[C@H](CO)[C@H](O)[C@H](O[C@@H]2O[C@@H](C)[C@H](O[C@H]3O[C@H](CO)[C@@H](O)[C@H](O)[C@@H]3O)[C@@H](O)[C@H]2O)[C@H]1O
EC numbers: 2.4.1.60 (CDP-abequose:alpha-D-Man-(1->4)-alpha-L-Rha-(1->3)-alpha-D-Gal-PP-Und alpha-1,3-abequosyltransferase)

The same reaction in each source database:
- ModelSEED rxn41381: CDP-abequose + D-Mannosyl-L-rhamnosyl-D-galactose-1-diphospholipid = H+ + CDP
